Type: protein
Organism: Homo sapiens

Curated causal relations that act on it:
- Neuropeptide W-30 (small molecule) up-regulates the activity of [this protein] by chemical activation.
  Evidence (PMID 31160049; Homo sapiens, HEK-293A cell; Ligand-GPCR dataset): Here we systematically quantified ligand-induced interactions between 148 GPCRs and all 11 unique G alpha subunit C-termini. For each receptor, we probed chimeric G alpha subunit activation via a transforming growth factor-alpha (TGF alpha) shedding response in HEK293 cells lacking endogenous Gq/11- and G12/13- signaling.   We defined positive coupling if any member of the subfamily scored LogRAi ≥ -1 and negative coupling if all of the members scored LogRAi < -1 (Figure 3A-B). ROC analysis gives AUC = 0.78 (Figure S4A) when considering high-confidence known coupling data and suggested a threshold of LogRAi ≥ -1.0 for defining true couplings.   The score associated to this interaction has a LogRAi ≥ -1.0.

Regulated entity: NPBWR1
Identifier: P48145
Protein name: Neuropeptides B/W receptor type 1